Project flow chart summarizing analyses and key results
Rare variants in the DNA repair pathway and the risk of colorectal cancer. Marco Matejcic, et al. Cancer Epidemiol Biomarkers Prev. ;30(5):895-903. PMC8102340, F1

A total of 142,390 polymorphic variants in 5,293 samples (2,327 CRC cases and 2,966 controls) were analyzed. The associations between common and rare variants and the risk of CRC were estimated through the likelihood ratio tests. A meta-analysis of the study-specific test statistics revealed strong associations between CRC and rs139401613 in ST6GALNAC2 (meta P=1.01×10−6), rs35467001 (meta P=7.72×10−6; 3.9%) and rs34322745 (meta P=5.16×10−5) in SDK2. Only rare variants (MAF<1%) were retained for gene- and pathway-level analyses. A summary Bayes Factor (BF) was computed as the product of the three study-specific BFs from the Bayesian Risk Index (BRI) method. The top associated gene was ST6GALNAC2 (summary BFBRI=2604.23) followed by OSTM1, COL22A1, EPHA7, TTC28, SPTBN5, FSIP1, AKR1D1, NOTCH3, C6orf120, OR11H4, NAT1, EVI2B, CENPQ, SMPDL3A, CEP43 and GPC3 with summary BFBRI ranging from 104.43 to 948.28. The integrative Bayesian Risk Index (iBRI) method was used to perform pathway level analysis for DNA repair, TGF-β signaling, vitamin D and folate metabolism. Given evidence of strong association with the DNA repair pathway (summary BFBRI=17852.4), we further investigated the likely subpathways, genes and variants that are driving the association. At the subpathway level, extreme associations were found for NHEJ (summary BFiBRI=437.85) and NER (summary BFiBRI=36.96). The top associated gene was RPA2 (summary BFiBRI=164.28), and the most likely associated variant in this gene was rs28988897 (summary BFiBRI=657.56). Strong associations were also reported for PRKDC (summary BFiBRI=109.77) [rs8178232 (summary BFiBRI=17.68)], ERCC5 (summary BFiBRI=65.52) [rs141369732 (summary BFiBRI=6.39)] and ERCC8 (summary BFiBRI=21.9) [rs201642761 (summary BFiBRI=0.92)]. Abbreviations: KY = Kentucky Case-Control Study; CCFR = Colon Cancer Family Registry; MECC = Molecular Epidemiology of Colorectal Cancer Study; ca = cases; co = controls; meta P = meta-analysis p-value; MAF = minor allele frequency; BRI = Bayesian Risk Index; iBRI = integrative Bayesian Risk Index; BF = Bayesian Factor.

Candidate Homo sapiens genes, from OCR of the figure and alias matching: KY, MAF1, ST6GALNAC2, SDK2, OSTM1, SPTBN5, FSIP1, EPHA7, COL22A1, NOTCH3, AKR1D1, TTC28, CENPQ, CEP43, EVI2B, SMPDL3A, GPC3, NAT1, OR11H4, C6orf120, RPA2, PRKDC, ERCC5, ERCC8
